Tricarboxylic acid cycle in Staphylothermus marinus (strain ATCC 43588 / DSM 3639 / JCM 9404 / F1)

Class: Carbohydrate metabolism

Sub-pathway: succinate from succinyl-CoA (ligase route)
Step 1 of 1: Succinate--CoA ligase [ADP-forming] subunit beta, gene sucC (Smar_0470), UniProt A3DLR9, EC 6.2.1.5
  succinyl-CoA + ADP + phosphate => succinate + ATP + CoA [RHEA:17661]
  succinyl-CoA + GDP + phosphate => GTP + succinate + CoA [RHEA:22120]
  Cofactors: Mg(2+)
  Function: Succinyl-CoA synthetase functions in the citric acid cycle (TCA), coupling the hydrolysis of succinyl-CoA to the synthesis of either ATP or GTP and thus represents the only step of substrate-level phosphorylation in the TCA. The beta subunit provides nucleotide specificity of the enzyme and binds the substrate succinate, while the binding sites for coenzyme A and phosphate are found in the alpha subunit.
  Evidence for the pathway: by sequence model
